PAH
Type: protein
Organism: Homo sapiens
Identifier: P00439
Protein name: Phenylalanine-4-hydroxylase

Targets:
1. PAH up-regulates the quantity of tyrosine (small molecule) by chemical modification. NBK536726
2. PAH down-regulates the quantity of phenylalanine (small molecule) by chemical modification. NBK536726